DPP10: innate immunity interactions
Curated in InnateDB. Organism: Homo sapiens.

DPP10 interacts with KCNB1 (physical association). coimmunoprecipitation, epithelial cell, embryonic kidney cell line, PMID 15911355
DPP10 interacts with KCNC1 (physical association). coimmunoprecipitation, epithelial cell, embryonic kidney cell line, PMID 15911355
DPP10 interacts with KCND3 (physical association). affinity chromatography technology, PMID 22387313; anti bait coimmunoprecipitation, epithelial cell, ovary cell line, PMID 22387313; coimmunoprecipitation, epithelial cell, embryonic kidney cell line, PMID 15911355
DPP10 physically associates with DPP10 (physical association). affinity chromatography technology, PMID 22387313; anti tag coimmunoprecipitation, epithelial cell, ovary cell line, PMID 22387313; coimmunoprecipitation, epithelial cell, embryonic kidney cell line, PMID 15911355
DPP6 interacts with DPP10 (physical association). coimmunoprecipitation, epithelial cell, embryonic kidney cell line, PMID 15911355